EC 2.7.7.7: DNA-directed DNA polymerase (BRENDA) (part 15 of 26)
Reaction: a 2'-deoxyribonucleoside 5'-triphosphate + DNAn = diphosphate + DNAn+1

Protein in Bos taurus: 5 cellular DNA template-dependent DNA polymerases are encoded by distinct genes: polymerase alpha, i.e. pol I, polymerase beta, only in vertebrates, polymerase gamma, required for mitochondrial DNA replication but encoded in the nucleus, polymerase delta, enzymes in mammalian cell contain tightly associated 3'-5'-exonuclease activities, 2 forms: proliferating cell nuclear antigen-dependent and a proliferating cell nuclear antigen-independent, also called DNA polymerase delta II, now named DNA polymerase epsilon, polymerase epsilon, tightly associated 3'-5'-exonuclease activity, formerly named DNA polymerase delta II [Wang 1991, Lehman 1989]; studied in [Weissbach 1981, Bollum 1974, Bambara 1991, Hübscher 1984, Murakami-Murofushi 1992, Wintersberger E. 1977, Scovassi 1980, Catalano 1995, Semizarov 1997, Naganuma 2008, Sasaki 2008, Nishida 2008a, Takahashi 2008]; polymerase alpha [Kuchta 1992, Simbulan 1994]; polymerase delta; polymerase alpha; polymerase epsilon [Wright 1994]; calf [Ishimaru 2007]
Reaction and mechanism in Bos taurus: a 2'-deoxyribonucleoside 5'-triphosphate + DNAn = diphosphate + DNAn+1 (mechanism) [Wang 1991]
Natural substrates and products in Bos taurus: deoxynucleoside triphosphate + DNAn -> diphosphate + DNAn+1 (overview: physiological roles in replication and in DNA repair synthesis) [Wang 1991]; deoxynucleoside triphosphate + DNAn -> diphosphate + DNAn+1 (DNA polymerase gamma: required for mitochondrial DNA replication but encoded in the nucleus) [Wang 1991]; deoxynucleoside triphosphate + DNAn -> diphosphate + DNAn+1 (polymerase alpha: role in DNA replication) [Weissbach 1981]; deoxynucleoside triphosphate + DNAn -> diphosphate + DNAn+1 [Bollum 1974, Lehman 1989, Bambara 1991, Hübscher 1984, Kuchta 1992, Wright 1994, Simbulan 1994, Murakami-Murofushi 1992, Wintersberger E. 1977, Scovassi 1980, Catalano 1995, Semizarov 1997]
Substrates and products in Bos taurus: deoxynucleoside triphosphate + DNAn -> diphosphate + DNAn+1 (DNA substrate: gapped duplex or single-stranded 5'-ends smaller than 100 nucleotides, pol I, pol II and pol III) [Wang 1991]; deoxynucleoside triphosphate + DNAn -> diphosphate + DNAn+1 (beta-polymerase can copy a synthetic ribohomopolymer such as (A)n*(dT)12 as well as the corresponding deoxyribohomopolymer (dA)n*(dT)12 or activated DNA, alpha-polymerase utilizes the deoxyribohomopolymer (dA)n*dT12-18 eight times better than (A)n*dT12) [Weissbach 1981]; deoxynucleoside triphosphate + DNAn -> diphosphate + DNAn+1 (incorporates alpha-D-dNTPs and beta-D-dNTPs, L-dNTPs are no substrate) [Semizarov 1997]; deoxynucleoside triphosphate + DNAn -> diphosphate + DNAn+1 [Naganuma 2008, Sasaki 2008, Nishida 2008a, Takahashi 2008]
Metals and ions in Bos taurus: Mg2+ [Wang 1991, Weissbach 1981]; K+ [Weissbach 1981]; Mn2+ [Weissbach 1981]
Activators (+) in Bos taurus: proliferating cell nuclear antigen (PCNA, specific auxiliary factor stimulating DNA polymerase delta) [Wang 1991, Bambara 1991]; Replication factor A (RF-A, multisubunit single-stranded DNA-binding protein, functions as an auxiliary protein for both polymerases alpha and delta, required for initiation and elongation stages of in vitro SV40 DNA replication) [Wang 1991]; Replication factor C (RF-C, multisubunit protein complex with primer/template binding and DNA-dependent ATPase activity, has a profound effect on leading-strand DNA synthesis) [Wang 1991]; Polymerase alpha accessory factors (overview) [Lehman 1989]; dimethyl sulfoxide (stimulates DNA polymerase alpha and delta, inhibits human DNA polymerase epsilon) [Bambara 1991]
Inhibitors (-) in Bos taurus: 2-(p-n-Butylanilino)-2'-deoxyadenosine 5'-triphosphate (DNA polymerase alpha) [Wang 1991]; aphidicolin (DNA polymerase alpha; DNA polymerase delta; DNA polymerase epsilon) [Wang 1991, Bambara 1991]; Carbonyldiphosphonate (DNA polymerase delta; no inhibition of polymerase alpha) [Wang 1991]; Dideoxynucleoside 5'-triphosphate (DNA polymerase beta) [Wang 1991]; no inhibition by dideoxynucleoside 5'-triphosphate; no inhibition of DNA polymerase beta and gamma by aphidicolin; no inhibition of DNA polymerase beta by N-ethylmaleimide; no inhibition of DNA polymerase beta, gamma, delta, epsilon by 2-(p-n-butylanilino)-2'-deoxyadenosine 5'-triphosphate; no inhibition of polymerase alpha and delta by dideoxynucleoside 5'-triphosphate [Wang 1991]; N-ethylmaleimide (DNA polymerase alpha, gamma, delta) [Wang 1991]; aphidicolin [Weissbach 1981]; Dideoxynucleoside 5'-triphosphate [Weissbach 1981]; N-ethylmaleimide [Weissbach 1981, Wintersberger E. 1977]; aphidicolin (polymerase alpha and delta) [Lehman 1989]; N-ethylmaleimide (polymerase alpha and delta) [Lehman 1989]; 2-(p-n-Butylanilino)-2'-deoxyadenosine 5'-triphosphate (inhibition of DNA polymerase alpha at 100fold lower concentration than DNA polymerase delta) [Bambara 1991]; Carbonyldiphosphonate (polymerase delta and epsilon) [Bambara 1991]; Dideoxynucleoside 5'-triphosphate (polymerase epsilon, slightly sensitive) [Bambara 1991]; N2-(p-n-butylphenyl)-2'-deoxyguanosine 5'-triphosphate (inhibition of DNA polymerase alpha at 100fold; lower concentration than DNA polymerase delta) [Bambara 1991]; Arabinofuranosylnucleoside triphosphates (and related compounds) [Kuchta 1992]; Dideoxyadenosine triphosphate (weak inhibitor) [Kuchta 1992]; 2-(p-n-Butylanilino)-2'-deoxyadenosine 5'-triphosphate (polymerase delta and epsilon) [Wright 1994]; aphidicolin (DNA polymerase alpha; polymerase alpha, delta and epsilon) [Wright 1994]; Carbonyldiphosphonate (polymerase alpha, delta and epsilon) [Wright 1994]; inhibitor analysis of calf thymus DNA polymerase alpha, delta and epsilon [Wright 1994]; N2-(p-n-butylphenyl)-2'-deoxyguanosine 5'-triphosphate (100-fold, polymerase delta and epsilon) [Wright 1994]; cerebroside sulfate ester (inhibition of polymerase alpha and gamma) [Simbulan 1994]; glycolipids (sulfate- and sialic acid-containing) [Simbulan 1994]; sphingosine (polymerase alpha and beta) [Simbulan 1994]; lysophosphatidic acid (isolated from myxamoebae of Physarum polycephalum, 90% inhibition of polymerase alpha, weak inhibitor of polymerase beta) [Murakami-Murofushi 1992]
Inhibitors (-) in Bos taurus: acrolein (irreversible inhibition) [Catalano 1995]; cholesterol hemisuccinate (pol beta) [Ishimaru 2007]; not inhibited by 1-deoxyrubralactone and talaroflavone [Naganuma 2008]; DNA polymerase alpha is not inhibited by vitamin K1, vitamin K2, and vitamin K3 [Sasaki 2008]; DNA polymerase alpha is not inhibited by allicin, alliin, diallyl trisulfide, diallyl tetrasulfide, and diallyl pentasulfide [Nishida 2008a]; 10-epi pyragonicin [Takahashi 2008]; 19-epi jimenezin [Takahashi 2008]; jimenezin [Takahashi 2008]; not inhibited by gamma-lactone [Takahashi 2008]; mucocin [Takahashi 2008]; muconin [Takahashi 2008]; pyragonicin [Takahashi 2008]; pyranicin (potent inhibitor) [Takahashi 2008]
Ki in Bos taurus: 0.071 mM for Dideoxyadenosine triphosphate (pH 7.5, 37°C) [Kuchta 1992]; 0.004 mM for Carbonyldiphosphonate (polymerase delta, pH 7.5, 37°C) [Wright 1994]; 0.0049 mM for Carbonyldiphosphonate (polymerase epsilon, pH 7.5, 37°C) [Wright 1994]; 0.0004 mM for cerebroside sulfate ester (pH 7.2, 37°C) [Simbulan 1994]; 0.006 mM for sphingosine (pH 7.2, 37°C) [Simbulan 1994]
IC50 in Bos taurus: 0.0968 mM for cholesterol hemisuccinate (DNA polymerase alpha) [Ishimaru 2007]; 0.0053 mM for pyranicin (in 50 mM Tris-HCl (pH 7.5), 1 mM dithiothreitol, 50% (v/v) glycerol, 0.1 mM EDTA, at 37°C) [Takahashi 2008]
Localisation in Bos taurus: cytoplasm [Weissbach 1981]; cytoplasm (polymerase alpha and gamma) [Wintersberger E. 1977]
Source tissue in Bos taurus: thymus [Wang 1991, Weissbach 1981, Bollum 1974, Lehman 1989, Hübscher 1984, Kuchta 1992, Wintersberger E. 1977, Catalano 1995, Semizarov 1997, Sasaki 2008, Takahashi 2008]
Subunits in Bos taurus: dimer (1 * 125000 catalytic subunit + 1 * 48000 subunit of unknown function, DNA polymerase delta) [Wang 1991]; monomer [Wang 1991, Bambara 1991]; dimer [Weissbach 1981, Bambara 1991]; subunit structure of DNA polymerase alpha [Lehman 1989]; x * 60000 + x * 49000, SDS-PAGE [Bambara 1991]; multipolypeptide complex in prokaryotes and eukaryotes, three structural levels can be distinguished: 1. core polymerase (responsible for basic polymerization step), 2. DNA polymerase holoenzyme (composed of the core polymerase, which is responsible for the basic polymerization step and associated accessory proteins, a complex which is fully active on naturally occuring DNA templates), 3. holoenzyme embedded in a higher order structure, such as an asymmetric dimer or other complex which acts in concert with other known replication enzymes [Hübscher 1984]; dimer (1 * 155000-175000 + 1 * 80000-90000, SDS-PAGE, polymerase alpha) [Wintersberger E. 1977]
Molecular weight in Bos taurus: 40000 Da (vertebrates, DNA polymerase beta) [Wang 1991]; 48000 Da (1 * 125000 catalytic subunit + 1 * 48000 subunit of unknown function, DNA polymerase delta) [Wang 1991]; 125000 Da (DNA polymerase delta) [Wang 1991]; 170000 Da [Wang 1991, Bambara 1991]; 150000 Da (polymerase alpha, catalytic polypeptide) [Weissbach 1981]; 100000 Da [Bollum 1974, Scovassi 1980]; 49000 Da (x * 60000 + x * 49000, SDS-PAGE) [Bambara 1991]; 60000 Da (x * 60000 + x * 49000, SDS-PAGE) [Bambara 1991]; 200000 Da (polymerase delta, gel filtration) [Bambara 1991]; 170000 Da (active polymerase alpha) [Wintersberger E. 1977]; 150000 Da [Scovassi 1980]
pH optimum in Bos taurus: 7.2 [Bollum 1974]
Cloning in Bos taurus: overview: genetic structure and predicted functional domains [Wang 1991]
Purification in Bos taurus: calf [Weissbach 1981, Bollum 1974, Kuchta 1992]; polymerase alpha [Kuchta 1992]
Names used in Bos taurus: DNA polymerase alpha [Ishimaru 2007, Naganuma 2008, Sasaki 2008, Nishida 2008a, Takahashi 2008]; pol alpha [Naganuma 2008, Nishida 2008a, Takahashi 2008]; pol alpha (isozyme) [Sasaki 2008]

Protein in Thermococcus litoralis: studied in [Lim 2012]; pol (P30317) [Cahova 2016, Burke 2018]
Natural substrates and products in Thermococcus litoralis: a 2'-deoxyribonucleoside 5'-triphosphate + DNAn -> diphosphate + DNAn+1 [Cahova 2016]; a 2'-deoxyribonucleoside 5'-triphosphate + DNAn -> diphosphate + DNAn+1 (DNA replication can be accomplished using dNDPs as substrates. In thermophiles, genome replication may be less sensitive to the energy charge of the cell than in mesophiles because thermostable polymerases can accept the diphosphorylated as well as the triphosphorylated substrates. DNA replication is thus less affected by the intracellular ATP/ADP ratio, and the relatively high efficiency with which DNA is synthesized at elevated temperatures suggests that thermophiles may be able to dispense with the triphosphorylated substrates entirely) [Burke 2018]
Substrates and products in Thermococcus litoralis: dATP + DNAn -> ? [Lim 2012]; dCTP + DNAn -> ? [Lim 2012]; deoxynucleoside triphosphate + DNAn -> diphosphate + DNAn+1 (the enzyme readily bypasses N2-methyl(Me)G and O6-MeG, but is strongly blocked at O6-benzyl(Bz)G and N2-BzG. the enzyme shows 110-, 180-, and 300fold decreases in catalytic efficiency (kcat/Km) for nucleotide insertion opposite an abasicP site, N2-MeG, and O6-MeG but 1800- and 5000fold decreases opposite O6-BzG and N2-BzG, respectively, as compared to G. DNA polymerase Vent (exo-) from Thermococcus litoralis is as or more efficient as polymerase Dpo4 from Sulfolobus solfataricus in synthesis opposite O6-MeG and AP lesions, whereas DNA polymerase Dpo4 from Sulfolobus solfataricus is much or more efficient opposite N2-alkylGs than DNA polymerase Vent (exo-) from Thermococcus litoralis, irrespective of DNA-binding affinity. DNA polymerase Vent (exo-) accepts nonbulky DNA lesions (e.g., N2- or O6-MeG and an AP site) as manageable substrates despite causing errorprone synthesis) [Lim 2012]; dGTP + DNAn -> ? [Lim 2012]; dTTP + DNAn -> ? [Lim 2012]; a 2'-deoxyribonucleoside 5'-triphosphate + DNAn -> diphosphate + DNAn+1 (systematic study of competition PEX experiments with a series of 7-substituted 7-deazapurine and 5-substituted pyrimidine dNTPs bearing substituents of varying bulkiness in the presence of their natural counterparts (unmodified dNTPs). Most of these modified dNRTP's are good to excellent substrates for Bst and KOD XL polymerases and still moderate to good substrates for Pwo and Vent(exo-) polymerases. 7-Deazapurine dNTPs bearing p-electron-containing substituents (ethynyl and phenyl, as well as 7-vinyl-7-deazaadenine) are generally better substrates of Bst polymerase than natural dATP or dGTP, respectively. The corresponding 5-substituted cytosine dNTPs (dCRTP) are comparable to dCTP, whereas the 5-substituted uracil dURTPs are generally worse substrates than TTP. The measured kinetic parameters follow the same trend and confirm that 7-phenyl-7-deazapurine dNTPs have higher affinity to the active site of the polymerase than their natural counterparts) [Cahova 2016]; a 2'-deoxyribonucleoside 5'-triphosphate + DNAn -> diphosphate + DNAn+1 [Burke 2018]
KM in Thermococcus litoralis: steady-state kinetic parameters for next base extension from G:C and AP site:A (or C) template:primer termini [Lim 2012]; 0.0062 mM for dCTP (pH 7.5, 37°C, dNTP incorporation opposite DNA lesions, template base: G) [Lim 2012]; 0.084 mM for dGTP (pH 7.5, 37°C, dNTP incorporation opposite DNA lesions, template base: N2-MeG) [Lim 2012]; 0.13 mM for dCTP (pH 7.5, 37°C, dNTP incorporation opposite DNA lesions, template base: O6-BzG) [Lim 2012]; 0.31 mM for dGTP (pH 7.5, 37°C, dNTP incorporation opposite DNA lesions, template base: O6-BzG) [Lim 2012]; 0.38 mM for dTTP (pH 7.5, 37°C, dNTP incorporation opposite DNA lesions, template base: O6-MeG) [Lim 2012]; 0.43 mM for dATP (pH 7.5, 37°C, dNTP incorporation opposite DNA lesions, template: abasic site) [Lim 2012]; 0.83 mM for dCTP (pH 7.5, 37°C, dNTP incorporation opposite DNA lesions, template: abasic site) [Lim 2012]; 0.96 mM for dTTP (pH 7.5, 37°C, dNTP incorporation opposite DNA lesions, template base: O6-BzG) [Lim 2012]; 1.2 mM for dGTP (pH 7.5, 37°C, dNTP incorporation opposite DNA lesions, template base: G) [Lim 2012]; 1.2 mM for dCTP (pH 7.5, 37°C, dNTP incorporation opposite DNA lesions, template base: O6-MeG) [Lim 2012]; 1.3 mM for dCTP (pH 7.5, 37°C, dNTP incorporation opposite DNA lesions, template base: N2-MeG) [Lim 2012]; 1.5 mM for dATP (pH 7.5, 37°C, dNTP incorporation opposite DNA lesions, template base: O6-BzG) [Lim 2012]; 1.6 mM for dGTP (pH 7.5, 37°C, dNTP incorporation opposite DNA lesions, template base: N2-BzG) [Lim 2012]; 1.8 mM for dTTP (pH 7.5, 37°C, dNTP incorporation opposite DNA lesions, template base: N2-MeG) [Lim 2012]; 2.1 mM for dTTP (pH 7.5, 37°C, dNTP incorporation opposite DNA lesions, template: abasic site) [Lim 2012]; 2.3 mM for dATP (pH 7.5, 37°C, dNTP incorporation opposite DNA lesions, template base: G) [Lim 2012]; 2.3 mM for dTTP (pH 7.5, 37°C, dNTP incorporation opposite DNA lesions, template base: N2-BzG) [Lim 2012]; 2.3 mM for dGTP (pH 7.5, 37°C, dNTP incorporation opposite DNA lesions, template base: O6-MeG) [Lim 2012]; 2.3 mM for dGTP (pH 7.5, 37°C, dNTP incorporation opposite DNA lesions, template: abasic site) [Lim 2012]; 2.4 mM for dCTP (pH 7.5, 37°C, dNTP incorporation opposite DNA lesions, template base: N2-BzG) [Lim 2012]; 2.5 mM for dATP (pH 7.5, 37°C, dNTP incorporation opposite DNA lesions, template base: N2-BzG) [Lim 2012]; 2.7 mM for dTTP (pH 7.5, 37°C, dNTP incorporation opposite DNA lesions, template base: G) [Lim 2012]; 2.8 mM for dATP (pH 7.5, 37°C, dNTP incorporation opposite DNA lesions, template base: O6-MeG) [Lim 2012]
KM in Thermococcus litoralis: 3.2 mM for dATP (pH 7.5, 37°C, dNTP incorporation opposite DNA lesions, template base: N2-MeG) [Lim 2012]
kcat in Thermococcus litoralis: steady-state kinetic parameters for next base extension from G:C and AP site:A (or C) template:primer termini [Lim 2012]; 0.0001 s-1 for dCTP (pH 7.5, 37°C, dNTP incorporation opposite DNA lesions, template base: N2-BzG) [Lim 2012]; 0.0002 s-1 for dGTP (pH 7.5, 37°C, dNTP incorporation opposite DNA lesions, template base: O6-BzG) [Lim 2012]; 0.0004 s-1 for dTTP (pH 7.5, 37°C, dNTP incorporation opposite DNA lesions, template base: N2-BzG) [Lim 2012]; 0.0006 s-1 for dGTP (pH 7.5, 37°C, dNTP incorporation opposite DNA lesions, template base: N2-BzG) [Lim 2012]; 0.0008 s-1 for dCTP (pH 7.5, 37°C, dNTP incorporation opposite DNA lesions, template base: O6-BzG) [Lim 2012]; 0.0017 s-1 for dATP (pH 7.5, 37°C, dNTP incorporation opposite DNA lesions, template base: O6-BzG) [Lim 2012]; 0.0021 s-1 for dTTP (pH 7.5, 37°C, dNTP incorporation opposite DNA lesions, template base: N2-MeG) [Lim 2012]; 0.0021 s-1 for dCTP (pH 7.5, 37°C, dNTP incorporation opposite DNA lesions, template: abasic site) [Lim 2012]; 0.0029 s-1 for dATP (pH 7.5, 37°C, dNTP incorporation opposite DNA lesions, template base: O6-MeG) [Lim 2012]; 0.003 s-1 for dTTP (pH 7.5, 37°C, dNTP incorporation opposite DNA lesions, template base: O6-BzG) [Lim 2012]; 0.0052 s-1 for dGTP (pH 7.5, 37°C, dNTP incorporation opposite DNA lesions, template base: N2-MeG) [Lim 2012]; 0.0053 s-1 for dATP (pH 7.5, 37°C, dNTP incorporation opposite DNA lesions, template base: N2-BzG) [Lim 2012]; 0.0067 s-1 for dGTP (pH 7.5, 37°C, dNTP incorporation opposite DNA lesions, template base: O6-MeG) [Lim 2012]; 0.0068 s-1 for dATP (pH 7.5, 37°C, dNTP incorporation opposite DNA lesions, template base: N2-MeG) [Lim 2012]; 0.0098 s-1 for dATP (pH 7.5, 37°C, dNTP incorporation opposite DNA lesions, template base: G) [Lim 2012]; 0.012 s-1 for dTTP (pH 7.5, 37°C, dNTP incorporation opposite DNA lesions, template base: G) [Lim 2012]; 0.014 s-1 for dTTP (pH 7.5, 37°C, dNTP incorporation opposite DNA lesions, template base: O6-MeG) [Lim 2012]; 0.017 s-1 for dTTP (pH 7.5, 37°C, dNTP incorporation opposite DNA lesions, template: abasic site) [Lim 2012]; 0.022 s-1 for dCTP (pH 7.5, 37°C, dNTP incorporation opposite DNA lesions, template base: O6-MeG) [Lim 2012]; 0.027 s-1 for dCTP (pH 7.5, 37°C, dNTP incorporation opposite DNA lesions, template base: N2-MeG) [Lim 2012]; 0.043 s-1 for dTTP (pH 7.5, 37°C, dNTP incorporation opposite DNA lesions, template base: G) [Lim 2012]; 0.043 s-1 for dATP (pH 7.5, 37°C, dNTP incorporation opposite DNA lesions, template: abasic site) [Lim 2012]
kcat in Thermococcus litoralis: 0.043 s-1 for dGTP (pH 7.5, 37°C, dNTP incorporation opposite DNA lesions, template: abasic site) [Lim 2012]; 0.065 s-1 for dCTP (pH 7.5, 37°C, dNTP incorporation opposite DNA lesions, template base: G) [Lim 2012]
kcat/KM in Thermococcus litoralis: steady-state kinetic parameters for next base extension from G:C and AP site:A (or C) template:primer termini [Lim 2012]; 0.000042 mM-1 s-1 for dCTP (pH 7.5, 37°C, dNTP incorporation opposite DNA lesions, template base: N2-BzG) [Lim 2012]; 0.00017 mM-1 s-1 for dTTP (pH 7.5, 37°C, dNTP incorporation opposite DNA lesions, template base: N2-BzG) [Lim 2012]; 0.0004 mM-1 s-1 for dGTP (pH 7.5, 37°C, dNTP incorporation opposite DNA lesions, template base: N2-BzG) [Lim 2012]; 0.00064 mM-1 s-1 for dGTP (pH 7.5, 37°C, dNTP incorporation opposite DNA lesions, template base: O6-BzG) [Lim 2012]; 0.0011 mM-1 s-1 for dATP (pH 7.5, 37°C, dNTP incorporation opposite DNA lesions, template base: O6-BzG) [Lim 2012]; 0.0011 mM-1 s-1 for dATP (pH 7.5, 37°C, dNTP incorporation opposite DNA lesions, template base: O6-MeG) [Lim 2012]; 0.0012 mM-1 s-1 for dTTP (pH 7.5, 37°C, dNTP incorporation opposite DNA lesions, template base: N2-MeG) [Lim 2012]; 0.0021 mM-1 s-1 for dATP (pH 7.5, 37°C, dNTP incorporation opposite DNA lesions, template base: N2-MeG) [Lim 2012]; 0.0022 mM-1 s-1 for dATP (pH 7.5, 37°C, dNTP incorporation opposite DNA lesions, template base: N2-BzG) [Lim 2012]; 0.0025 mM-1 s-1 for dCTP (pH 7.5, 37°C, dNTP incorporation opposite DNA lesions, template: abasic site) [Lim 2012]; 0.0029 mM-1 s-1 for dGTP (pH 7.5, 37°C, dNTP incorporation opposite DNA lesions, template base: O6-MeG) [Lim 2012]; 0.0031 mM-1 s-1 for dTTP (pH 7.5, 37°C, dNTP incorporation opposite DNA lesions, template base: O6-BzG) [Lim 2012]; 0.0043 mM-1 s-1 for dATP (pH 7.5, 37°C, dNTP incorporation opposite DNA lesions, template base: G) [Lim 2012]; 0.0061 mM-1 s-1 for dCTP (pH 7.5, 37°C, dNTP incorporation opposite DNA lesions, template base: O6-BzG) [Lim 2012]; 0.0081 mM-1 s-1 for dTTP (pH 7.5, 37°C, dNTP incorporation opposite DNA lesions, template: abasic site) [Lim 2012]; 0.01 mM-1 s-1 for dGTP (pH 7.5, 37°C, dNTP incorporation opposite DNA lesions, template base: G) [Lim 2012]; 0.016 mM-1 s-1 for dTTP (pH 7.5, 37°C, dNTP incorporation opposite DNA lesions, template base: G) [Lim 2012]; 0.019 mM-1 s-1 for dCTP (pH 7.5, 37°C, dNTP incorporation opposite DNA lesions, template base: O6-MeG) [Lim 2012]; 0.019 mM-1 s-1 for dGTP (pH 7.5, 37°C, dNTP incorporation opposite DNA lesions, template: abasic site) [Lim 2012]; 0.021 mM-1 s-1 for dCTP (pH 7.5, 37°C, dNTP incorporation opposite DNA lesions, template base: N2-MeG) [Lim 2012]; 0.037 mM-1 s-1 for dTTP (pH 7.5, 37°C, dNTP incorporation opposite DNA lesions, template base: O6-MeG) [Lim 2012]
kcat/KM in Thermococcus litoralis: 0.062 mM-1 s-1 for dGTP (pH 7.5, 37°C, dNTP incorporation opposite DNA lesions, template base: N2-MeG) [Lim 2012]; 0.099 mM-1 s-1 for dATP (pH 7.5, 37°C, dNTP incorporation opposite DNA lesions, template: abasic site) [Lim 2012]; 11 mM-1 s-1 for dCTP (pH 7.5, 37°C, dNTP incorporation opposite DNA lesions, template base: G) [Lim 2012]
Function in Thermococcus litoralis: metabolism (DNA replication can be accomplished using dNDPs as substrates. In thermophiles, genome replication may be less sensitive to the energy charge of the cell than in mesophiles because thermostable polymerases can accept the diphosphorylated as well as the triphosphorylated substrates. DNA replication is thus less affected by the intracellular ATP/ADP ratio, and the relatively high efficiency with which DNA is synthesized at elevated temperatures suggests that thermophiles may be able to dispense with the triphosphorylated substrates entirely) [Burke 2018]
Application in Thermococcus litoralis: synthesis (the very good competition of 7-substituted 7-deazapurine dNTPs, and still reasonably good activity of 5-substituted pyrimidine dNTPs, in the presence of their natural counterparts is very encouraging for further development of methods of polymerase synthesis of modified DNA and for possible in cellulo and even in vivo applications if satisfactory delivery of modified dNTPs will be solved) [Cahova 2016]; biotechnology (DNA polymerase plays prominent roles in numerous biotechnologies. The use of diphosphate substrates has the potential to make practical the incorporation of expensive analogs, such as isotopically labeled or chemically modified nucleotides, eliminating the need for challenging triphosphate syntheses. This feature of DNA polymerases may also provide a method for detecting nucleotides used in high-throughput DNA sequencing) [Burke 2018]
Names used in Thermococcus litoralis: pol Vent (exo-) [Lim 2012]; Vent polymerase [Cahova 2016]; DeepVent DNA polymerase [Burke 2018]

Protein in Thermus thermophilus: studied in [Sellmann 1992, Auer 1995, Ma 2000, Yomo 1998, Lebedeva 2004, Nakane 2009]; polA (K4Q1U9) (isolated from a hot spring at Kagoshima, Japan) [Yasukawa 2012]
Reaction and mechanism in Thermus thermophilus: a 2'-deoxyribonucleoside 5'-triphosphate + DNAn = diphosphate + DNAn+1 (binding mechanism) [Ma 2000]
Natural substrates and products in Thermus thermophilus: deoxynucleoside triphosphate + DNAn -> diphosphate + DNAn+1 [Sellmann 1992, Auer 1995, Ma 2000, Yomo 1998, Yasukawa 2012]; the catalytic efficiency of PolX is almost the same with and without dNTPs, whereas that of the domain mixture increases on the addition of dNTPs [Nakane 2009]
Substrates and products in Thermus thermophilus: deoxynucleoside triphosphate + DNAn -> diphosphate + DNAn+1 (enzyme also has RNAse H/exonuclease 5'--3' activity, enzyme prefers RNA/DNA substrate over DNA/DNA duplex) [Auer 1995]; 5-[(1E)-3-[(4-[[(5-azido-2-nitrophenyl)carbonyl]amino]butanoyl)amino]prop-1-en-1-yl]uridine 5'-triphosphate + DNAn -> ? [Lebedeva 2004]; 5-[(1E)-3-{[(5-azido-2-nitrophenyl)carbonyl]amino}prop-1-en-1-yl]-2'-deoxyuridine 5'-triphosphate + DNAn -> ? [Lebedeva 2004]; 5-[N-(2-nitro-5-azidobenzoyl)ami-nomethyl]-2'-deoxyuridine 5'-triphosphate + DNAn -> ? [Lebedeva 2004]; deoxynucleoside triphosphate + DNAn -> diphosphate + DNAn+1 (several dTTP analoges bearing a photoreactive 2-nitro-5-azidobenzoyl group attached at position 5 of uracil through linkers of various lengths, are substrates in the elongation reaction of the 5'-32P-labeled primer-template complex. The incorporation of the analogs into the 3' primer end did not impede further elongation of the chain in the presence of natural dNTP) [Lebedeva 2004]; dTTP + DNAn -> diphosphate + DNAn+1 [Lebedeva 2004]; deoxynucleoside triphosphate + DNAn -> diphosphate + DNAn+1 (in the presence of Mg2+ or Mn2+, the POLX catalytic domain inserts dIMP, IMP and 8-oxo-dGMP opposite deoxycytosine as well as dGMP and GMP, PolX likely prefers deoxyguanine to deoxythymidine) [Nakane 2009]; deoxynucleoside triphosphate + DNAn -> diphosphate + DNAn+1 (DNA-dependent DNA polymerase activity to incorporate dNTP into gapped M13mp2 DNA) [Yasukawa 2012]; dTTP + DNAn -> diphosphate + DNAn+1 (incorporation of dTTP into poly(rA)-p(dT)45) [Yasukawa 2012]
Metals and ions in Thermus thermophilus: K+ (stimulates) [Sellmann 1992]; K+ (5-100 mM) [Sellmann 1992]; K+ (stimulates at 100-200 mM) [Sellmann 1992]; Mg2+ (divalent cation required, Mg2+ or Mn2+) [Sellmann 1992]; Mg2+ (optimal concentration: 20-30 mM) [Sellmann 1992]; Mn2+ (stimulates at 0.4-0.8 mM) [Sellmann 1992]; Mn2+ (stimulates at 0.4 mM) [Sellmann 1992]; Mn2+ (divalent cation required, Mn2+ or Mg2+) [Sellmann 1992]; Mg2+ (enzyme prefers Mn2+ over Mg2+ for RNase H activity) [Auer 1995]; Mn2+ (enzyme prefers Mn2+ over Mg2+ for RNase H activity, optimal concentration: 1.5-2.5 mM) [Auer 1995]; K+ (optimal concentration: 50 mM) [Ma 2000]; Mg2+ (optimal concentration: 8 mM) [Ma 2000]; Mg2+ (PolX has Mg2+-dependent 5'-3' DNA polymerase activity) [Nakane 2009]; the PolX catalytic domain exhibits no polymerase activity with 5 mM Zn2+, Ni2+, Ca2+ or Co2+, or without a metal ion [Nakane 2009]
Inhibitors (-) in Thermus thermophilus: Dideoxynucleoside 5'-triphosphate [Sellmann 1992]; dimethyl sulfoxide (67% inhibition of RNAse H activity at 10%) [Auer 1995]; glycerol (33% inhibition of RNAse H activity at 10%) [Auer 1995]; deoxynucleoside triphosphate (work as competitive inhibitors depending on their incorporation sites, A-incorporation is strongly inhibited by dTTP and dGTP, T-incorporation is inhibited by dATP, G-and C-incorporation sites are less sensitive to competitive inhibition) [Yomo 1998]; high concentrations of DNA-primed RNA template decrease the efficiency of cDNA synthesis with bacterial family A DNA polymerases [Yasukawa 2012]; poly(rA)-p(dT)45 (inhibitory effect towards the reverse transcriptase activity of M1pol) [Yasukawa 2012]
KM in Thermus thermophilus: 0.0003 mM for 5-[(1E)-3-[(4-[[(5-azido-2-nitrophenyl)carbonyl]amino]butanoyl)amino]prop-1-en-1-yl]uridine 5'-triphosphate (pH 9.0, 25°C) [Lebedeva 2004]; 0.002 mM for dTTP (pH 9.0, 25°C) [Lebedeva 2004]; 0.0055 mM for 5-[(1E)-3-{[(5-azido-2-nitrophenyl)carbonyl]amino}prop-1-en-1-yl]-2'-deoxyuridine 5'-triphosphate (pH 9.0, 25°C) [Lebedeva 2004]; 0.04 mM for 5-[N-(2-nitro-5-azidobenzoyl)ami-nomethyl]-2'-deoxyuridine 5'-triphosphate (pH 9.0, 25°C) [Lebedeva 2004]; 0.0013 mM for DNAn (in the presence of dNTPs) [Nakane 2009]; 0.0017 mM for DNAn (in the absence of dNTPs) [Nakane 2009]; the reaction rate of M1pol exhibits a saturated profile of the Michaelis-Menten kinetics for dTTP concentrations but a substrate inhibition profile for poly(rA)-p(dT)45 concentrations [Yasukawa 2012]; 0.23 mM for dTTP (pH 8.2, 50°C, recombinant M1pol) [Yasukawa 2012]
kcat in Thermus thermophilus: 0.0667 s-1 for deoxynucleoside triphosphate (wild-type enzyme, pH 7.5, 60°C) [Ma 2000]; 0.15 s-1 for deoxynucleoside triphosphate (G418K/E507Q mutant, pH 7.5, 60°C) [Ma 2000]; 1 s-1 for dTTP (pH 8.2, 50°C, recombinant M1pol) [Yasukawa 2012]
kcat/KM in Thermus thermophilus: 28 mM-1 s-1 for DNAn (in the absence of dNTPs) [Nakane 2009]; 38 mM-1 s-1 for DNAn (in the presence of dNTPs) [Nakane 2009]
Specific activity in Thermus thermophilus: 20 µmol/min/mg [Sellmann 1992]
Function in Thermus thermophilus: evolution (the enzyme belongs to the DNA polymerase family A) [Yasukawa 2012]
Variants in Thermus thermophilus: D349A (the Mg2+-dependent DNA polymerase activity of the mutant is almost the same as that of wild type enzyme) [Nakane 2009]; D529A (the Mg2+-dependent DNA polymerase activity of the mutant is almost the same as that of wild type enzyme) [Nakane 2009]; E413A (the Mg2+-dependent DNA polymerase activity of the mutant is almost the same as that of wild type enzyme) [Nakane 2009]; H344A (the Mg2+-dependent DNA polymerase activity of the mutant is almost the same as that of wild type enzyme) [Nakane 2009]; H374A (the Mg2+-dependent DNA polymerase activity of the mutant is almost the same as that of wild type enzyme) [Nakane 2009]; H440A (the Mg2+-dependent DNA polymerase activity of the mutant is almost the same as that of wild type enzyme) [Nakane 2009]; H468A (the Mg2+-dependent DNA polymerase activity of the mutant is almost the same as that of wild type enzyme) [Nakane 2009]; H531A (the Mg2+-dependent DNA polymerase activity of the mutant is almost the same as that of wild type enzyme) [Nakane 2009]; Q342A (the Mg2+-dependent DNA polymerase activity of the mutant is almost the same as that of wild type enzyme) [Nakane 2009]
Molecular weight in Thermus thermophilus: 85000 Da (SDS-PAGE) [Sellmann 1992]; 64000 Da (estimated from SDS-PAGE) [Nakane 2009]
pH optimum in Thermus thermophilus: 8.8 [Sellmann 1992]; 8.2 (assay at) [Yasukawa 2012]
Temperature optimum in Thermus thermophilus: 70-75 °C [Sellmann 1992]; 70 °C [Auer 1995]; 50 °C (assay at) [Yasukawa 2012]
Temperature range in Thermus thermophilus: 70-75 °C (optimal RNAse H activity at 70°C, sharp decline of activity above 75°C) [Auer 1995]
Thermal stability in Thermus thermophilus: 95 °C (10 min, inactivation) [Sellmann 1992]
Cloning in Thermus thermophilus: wild-type and mutant enzymes [Ma 2000]; expressed in Escherichia coli Rosetta(DE3) cells [Nakane 2009]; N-terminally His6-tagged M1 DNA polymerase in Eschrichia coli strain BL21(DE3) codon plus [Yasukawa 2012]
Purification in Thermus thermophilus: wild-type and mutant enzymes [Ma 2000]; ammonium sulfate precipitation, Toyopearl phenyl-650M column chroamtography, Super Q-650M column chromatography, hydroxyapatite column chromatography, Superdex 200 gel filtration, His-bind resin column chromatography, Toyopearl butyl column chromatography, and Superdex 75 gel filtration [Nakane 2009]; N-terminally His6-tagged M1 DNA polymerase from Eschrichia coli strain BL21(DE3) codon plus by nickel affinity chromatography and dialysis [Yasukawa 2012]
Application in Thermus thermophilus: biotechnology (thermostable polymerase used in PCR) [Sellmann 1992, Auer 1995, Yomo 1998]; molecular biology (thermostable polymerase used in PCR) [Sellmann 1992, Auer 1995, Yomo 1998]
Names used in Thermus thermophilus: DNA polymerase X [Nakane 2009]; Pol I [Nakane 2009]; M1 DNA polymerase [Yasukawa 2012]; M1pol [Yasukawa 2012]

References:
[Wang 1991] Wang, T.S.F. Eukaryotic DNA polymerases (1991), Annu. Rev. Biochem., 60, 513-552.
[Weissbach 1981] Weissbach, A. Cellular and viral-induced eukaryotic polymerases (1981), The Enzymes,3rd Ed. (Boyer,P. D. ,ed. ), 14, 67-86.
[Bollum 1974] Bollum, F.J.; Chang, L.M.S.; Tsiapalis, C.M.; Dorson, J.W. Nucleotide polymerizing enzymes from calf thymus gland (1974), Methods Enzymol., 29, 70-81.
[Lehman 1989] Lehman, I.R.; Karguni, L.S. DNA polymerase alpha (1989), J. Biol. Chem., 264, 4265-4268.
[Bambara 1991] Bambara, R.A.; Jessee, C.B. Properties of DNA polymerases delta and epsilon, and their roles in eukaryotic DNA replication (1991), Biochim. Biophys. Acta, 1088, 11-24.
[Hübscher 1984] Hübscher, U. DNA polymerase holoenzymes (1984), Trends Biochem. Sci., 9, 390-393.
[Kuchta 1992] Kuchta, R.D.; Ilsley, D.; Kravig, K.D.; Schubert, S.; Harris, B. Inhibition of DNA primase and polymerase alpha by arabinofuranosylnucleoside triphosphates and related compounds (1992), Biochemistry, 31, 4720-4728.
[Wright 1994] Wright, G.E.; Hübscher, U.; Khan, N.N.; Focher, F.; Verri, A. Inhibitor analysis of calf thymus DNA polymerases alpha, delta and epsilon (1994), FEBS Lett., 341, 128-130.
[Simbulan 1994] Simbulan, C.M.G.; Taki, T.; Tamiya-Koizumi, K.; Suzuki, M.; Savoysky, E.; Shoji, M.; Yoshida, S. Sulfate- and sialic acid-containing glycolipids inhibit DNA polymerase alpha activity (1994), Biochim. Biophys. Acta, 1205, 68-74.
[Murakami-Murofushi 1992] Murakami-Murofushi, K.; Shioda, M.; Kaji, K.; Yoshida, S.; Murofushi, H. Inhibition of eukaryotic DNA polymerase alpha with a novel lysophosphatidic acid (PHYLPA) isolated from myxoamoebae of Physarum polycephalum (1992), J. Biol. Chem., 267, 21512-21517.
[Sellmann 1992] Sellmann, E.; Schröder, K.L.; Knoblich, I.M.; Westermann, P. Purification and characterization of DNA polymerases from Bacillus species (1992), J. Bacteriol., 174, 4350-4355.
[Wintersberger E. 1977] Wintersberger E. DNA-dependent DNA pllymerases from eukaryotes (1977), Trends Biochem. Sci., 1977, 58-60.
[Scovassi 1980] Scovassi, A.I.; Plevani, P.; Bertazzoni, U. Eukaryotic DNA polymerases (1980), Trends Biochem. Sci., 1980, 335-337.
[Auer 1995] Auer, T.; Landre, P.A.; Myers, T.W. Properties of the 5'->3' exonuclease/ribonuclease H activity of Thermus thermophilus DNA polymerase (1995), Biochemistry, 34, 4994-5002.
[Catalano 1995] Catalano, C.E.; Kuchta, R. Inactivation of DNA polymerase alpha-primase by acrolein: loss of activity depends on the DNA substrate (1995), Biochem. Biophys. Res. Commun., 214, 971-977.
[Ma 2000] Ma, W.P.; Kaiser, M.W.; Lyamicheva, N.; Schaefer, J.J.; Allawi, H.T.; Takova, T.; Neri, B.P.; Lyamichev, V.I. RNA template-dependent 5' nuclease activity of Thermus aquaticus and Thermus thermophilus DNA polymerases (2000), J. Biol. Chem., 275, 24693-24700.
[Semizarov 1997] Semizarov, D.G.; Arzumanov, A.A.; Dyatkina, N.B.; Meyer, A.; Vichier-Guerre, S.; Gosselin, G.; Rayner, B.; Imbach, J.L.; Krayevsky, A.A. Stereoisomers of deoxynucleoside 5'-triphosphates as substrates for template-dependent and -independent DNA polymerases (1997), J. Biol. Chem., 272, 9556-9560.
[Yomo 1998] Yomo, T.; Hatanaka, T.; Yamamoto, H.; Yamamoto, K.; Shima, Y.; Ko-Mitamura, E.P.; Urabe, I. Kinetic equation for template-dependent polymerase reactions and its application to Thermus thermophilus DNA polymerase (1998), J. Ferment. Bioeng., 86, 379-384.
[Lebedeva 2004] Lebedeva, N.A.; Rechkunova, N.I.; Dezhurov, S.V.; Degtyarev, S.K.; Lavrik, O.I. Photoreactive dTTP analogues as substrates for thermostable DNA polymerase from Thermus thermophilus B35 (2004), Russ. J. Bioorg. Chem., 30, 332-336.
[Ishimaru 2007] Ishimaru, C.; Kuriyama, I.; Shimazaki, N.; Koiwai, O.; Sakaguchi, K.; Kato, I.; Yoshida, H.; Mizushina, Y. Cholesterol hemisuccinate: a selective inhibitor of family X DNA polymerases (2007), Biochem. Biophys. Res. Commun., 354, 619-625.
[Naganuma 2008] Naganuma, M.; Nishida, M.; Kuramochi, K.; Sugawara, F.; Yoshida, H.; Mizushina, Y. 1-deoxyrubralactone, a novel specific inhibitor of families X and Y of eukaryotic DNA polymerases from a fungal strain derived from sea algae (2008), Bioorg. Med. Chem., 16, 2939-2944.
[Sasaki 2008] Sasaki, R.; Suzuki, Y.; Yonezawa, Y.; Ota, Y.; Okamoto, Y.; Demizu, Y.; Huang, P.; Yoshida, H.; Sugimura, K.; Mizushina, Y. DNA polymerase gamma inhibition by vitamin K3 induces mitochondria-mediated cytotoxicity in human cancer cells (2008), Cancer Sci., 99, 1040-1048.
[Nishida 2008a] Nishida, M.; Hada, T.; Kuramochi, K.; Yoshida, H.; Yonezawa, Y.; Kuriyama, I.; Sugawara, F.; Yoshida, H.; Mizushina, Y. Diallyl sulfides: Selective inhibitors of family X DNA polymerases from garlic (Allium sativum L.) (2008), Food Chem., 108, 551-560.
[Takahashi 2008] Takahashi, S.; Yonezawa, Y.; Kubota, A.; Ogawa, N.; Maeda, K.; Koshino, H.; Nakata, T.; Yoshida, H.; Mizushina, Y. Pyranicin, a non-classical annonaceous acetogenin, is a potent inhibitor of DNA polymerase, topoisomerase and human cancer cell growth (2008), Int. J. Oncol., 32, 451-458.
[Nakane 2009] Nakane, S.; Nakagawa, N.; Kuramitsu, S.; Masui, R. Characterization of DNA polymerase X from Thermus thermophilus HB8 reveals the POLXc and PHP domains are both required for 3-5 exonuclease activity (2009), Nucleic Acids Res., 37, 2037-2052.
[Yasukawa 2012] Yasukawa, K.; Konishi, A.; Shinomura, M.; Nagaoka, E.; Fujiwara, S. Kinetic analysis of reverse transcriptase activity of bacterial family A DNA polymerases (2012), Biochem. Biophys. Res. Commun., 427, 654-658.
[Lim 2012] Lim, S.; Song, I.; Guengerich, F.P.; Choi, J.Y. Effects of N(2)-alkylguanine, O(6)-alkylguanine, and abasic lesions on DNA binding and bypass synthesis by the euryarchaeal B-family DNA polymerase vent (exo(-)) (2012), Chem. Res. Toxicol., 25, 1699-1707.
[Cahova 2016] Cahova, H.; Panattoni, A.; Kielkowski, P.; Fanfrlik, J.; Hocek, M. 5-Substituted pyrimidine and 7-substituted 7-deazapurine dNTPs as substrates for DNA polymerases in competitive primer extension in the presence of natural dNTPs (2016), ACS Chem. Biol., 11, 3165-3171 .
[Burke 2018] Burke, C.R.; Luptak, A. DNA synthesis from diphosphate substrates by DNA polymerases (2018), Proc. Natl. Acad. Sci. USA, 115, 980-985 .